PIWIL2
Organism: Homo sapiens

Complexes listed under this subunit:
PIWIL2 x4 [PDB; PDB:3o7x, PDB:3qir]